EC 1.3.7.8: benzoyl-CoA reductase (BRENDA) (part 2 of 2)

Protein in Geobacter metallireducens: studied in [Heintz 2009, Qian 2018, Culka 2017]
Reaction and mechanism in Geobacter metallireducens: cyclohexa-1,5-diene-1-carbonyl-CoA + oxidized ferredoxin + 2 ADP + 2 phosphate = benzoyl-CoA + reduced ferredoxin + 2 ATP + 2 H2O (reaction mechanism, quantum mechanical/molecular mechanical (QM/MM) calculations) [Qian 2018]; cyclohexa-1,5-diene-1-carbonyl-CoA + oxidized ferredoxin + 2 ADP + 2 phosphate = benzoyl-CoA + reduced ferredoxin + 2 ATP + 2 H2O (benzoyl-CoA reduction is initiated by a hydrogen atom transfer from a W(IV) species with an aqua ligand, yielding W(V)-[OH-] and a substrate radical intermediate. In the next step, a proton-assisted second electron transfer takes place with a conserved active-site histidine serving as the second proton donor. The electron for the second reduction step is taken from the pyranopterin cofactors rather than from the tungsten ion. The resulting cationic radical, which is distributed over both pyranopterins, is stabilized by conserved anionic amino acid residues, reaction mechanism, detailed overview) [Culka 2017]
Natural substrates and products in Geobacter metallireducens: benzoyl-CoA is dearomatized into cyclohexa-1,5-diene-carboxyl-CoA in an ATP-independent reaction cycle [Heintz 2009]; benzoyl-CoA + reduced ferredoxin + 2 ATP + 2 H2O -> cyclohexa-1,5-diene-1-carbonyl-CoA + oxidized ferredoxin + 2 ADP + 2 phosphate [Qian 2018, Culka 2017]
Substrates and products in Geobacter metallireducens: benzoyl-CoA + reduced ferredoxin + 2 ATP + 2 H2O -> cyclohexa-1,5-diene-1-carbonyl-CoA + oxidized ferredoxin + 2 ADP + 2 phosphate (substrate binding structure analysis) [Culka 2017]
Cofactors in Geobacter metallireducens: ATP [Qian 2018, Culka 2017]; Ferredoxin [Qian 2018, Culka 2017]; Fe-S center (the Bam(BC)2 heterotetramer contains iron-sulfur clusters. The BamC subunits, which presumably connect the BamBC to the rest of the BamB-I complex, bind three [4Fe-4S] clusters each) [Culka 2017]
Metals and ions in Geobacter metallireducens: Iron (FeS cluster) [Heintz 2009]; Molybdenum [Heintz 2009]; selenocysteine [Heintz 2009]; Tungsten [Heintz 2009, Culka 2017]; Mg2+ (required) [Qian 2018, Culka 2017]; Tungsten (required) [Qian 2018]; Zn2+ (required) [Qian 2018]; Fe2+ (in iron-sulfur clusters) [Culka 2017]; the Bam(BC)2 heterotetramer contains iron-sulfur clusters, tungsten, and zinc [Culka 2017]; Zinc [Culka 2017]
Inhibitors (-) in Geobacter metallireducens: cyclohex-1-ene-1-carboxyl-CoA (monoenoyl-CoA) [Culka 2017]
Function in Geobacter metallireducens: rationalization of regioselectivity and predication of W vs Mo selectivity, analysis via quantum mechanical/molecular mechanical (QM/MM) calculations using the X-ray structure (PDB ID 4Z3Y, resolution of 2.36 A) of the tetrameric enzyme in complex with the benzoyl-CoA substrate, method optimization, overview [Qian 2018]; metabolism (in benzoic acid metabolism (Bam), the anaerobic bacterium Geobacter metallireducens initiates production of a class II BCR complex, when grown on benzoate. The complex is the eight-subunit complex BamBCDEFGHI. This BamB-I complex drives the endergonic benzoyl-CoA reduction to dienoyl-CoA presumably by flavin-based electron bifurcation instead of coupling to ATP hydrolysis. The BamBC part with BamB harbors the active site) [Culka 2017]; continuum electrostatic and QM/MM calculations are used to model benzoyl-CoA reduction by BamB and elucidate the reaction mechanism. The Bam(BC)2 heterotetramer contains iron-sulfur clusters, tungsten, and zinc, analysis of Bam(BC)2 heterotetramer structure with the redox cofactors ([4Fe-4S] clusters and bis-WPT) and the substrate benzoyl-CoA. The BamC subunits, which presumably connect the BamBC to the rest of the BamB-I complex, bind three [4Fe-4S] clusters each. Substrate binding structure in the active site of the BamBC dimer, overview [Culka 2017]; physiological function (in anaerobic microorganisms, most monocyclic aromatic growth substrates are converted to the central intermediate benzoyl-coenzyme A, which is enzymatically reduced to cyclohexa-1,5-dienoyl-CoA. The strictly anaerobic bacterium Geobacter metallireducens uses the class II benzoyl-CoA reductase complex for this reaction. The catalytic BamB subunit of this complex harbors an active site tungsten-bispyranopterin cofactor with the metal being coordinated by five protein/cofactor-derived sulfur atoms and a sixth ligand) [Culka 2017]
Localisation in Geobacter metallireducens: membrane [Heintz 2009]
Names used in Geobacter metallireducens: BamBCDEFGHI complex [Heintz 2009]; BCR [Heintz 2009]; benzoyl-CoA reductase [Heintz 2009]; tungsten-dependent benzoyl-coenzyme A reductase [Qian 2018]; BamB [Culka 2017]; class II benzoyl-CoA reductase complex [Culka 2017]

Protein in Desulfosarcina cetonica: studied in [Anselmann 2019]
Reaction and mechanism in Desulfosarcina cetonica: cyclohexa-1,5-diene-1-carbonyl-CoA + oxidized ferredoxin + 2 ADP + 2 phosphate = benzoyl-CoA + reduced ferredoxin + 2 ATP + 2 H2O (class II BCRs drive BzCoA reduction by flavin-based electron bifurcation (FBEB)) [Anselmann 2019]
Natural substrates and products in Desulfosarcina cetonica: benzoyl-CoA + reduced ferredoxin + 2 ATP + 2 H2O -> cyclohexa-1,5-diene-1-carbonyl-CoA + oxidized ferredoxin + 2 ADP + 2 phosphate (high activity) [Anselmann 2019]
Substrates and products in Desulfosarcina cetonica: class II BCR from Desulfosarcina cetonica slowly disproportionates two 1,5-dienoyl-CoA to BzCoA and 1-monenoyl-CoA at about 0.1% of the 1,5-dienoyl-CoA:methyl viologen oxidoreductase (DCO) activity rate. Assays for BzCoA reduction are perfomred by flavin-based electron bifurcation [Anselmann 2019]
Cofactors in Desulfosarcina cetonica: ATP [Anselmann 2019]; FAD (4.8 FAD per enzyme complex) [Anselmann 2019]; Fe-S center (48 Fe-S clusters per enzyme complex. The BamC subunit harbours three electron-transferring [4Fe-4S] clusters) [Anselmann 2019]; tungsto-bispterin cofactor [Anselmann 2019]
Metals and ions in Desulfosarcina cetonica: Fe2+ (185 per enzyme complex) [Anselmann 2019]; theoretical analyses show 4 W-pterins, selenocysteines, 6 flavin adenine dinucleotides, 4 Zn, and 48 Fe-S clusters per enzyme complex [Anselmann 2019]; Tungsten (4 W per enzyme complex, in the active site pterin cofactor) [Anselmann 2019]; Zn2+ (3.4 per enzyme complex) [Anselmann 2019]
KM in Desulfosarcina cetonica: the enzyme shows Michaelis-Menten kinetics [Anselmann 2019]
Specific activity in Desulfosarcina cetonica: 26 µmol/min/mg (1,5-dienoyl-CoA:methyl viologen oxidoreductase (DCO) activity (reverse reaction), purified native enzyme, pH 6.0, temperature not specified in the publication) [Anselmann 2019]
Function in Desulfosarcina cetonica: evolution (high-molecular class II BCR metalloenzyme machineries are remarkably conserved in strictly anaerobic bacteria with regard to subunit architecture and cofactor content, but their subcellular localization and electron acceptor preference may differ as a result of adaptations to variable energy metabolisms. There are two non-related classes of BCRs that follow fundamentally different strategies for BzCoA dearomatization. Class I BCRs couple electron transfer from a reduced ferredoxin or the aromatic ring to a stoichiometric hydrolysis of two MgATP. These homotetrameric, three [4Fe-4S] cluster containing enzymes are composed of an ATP-hydrolyzing module composed of two highly similar subunits and a heterodimeric BzCoA reducing module. Class I BCRs are abundant in facultatively anaerobic bacteria and have been isolated and characterized from aromatic compound degrading, denitrifying Thauera species. The ATP-independent class II BCRs occur in strictly anaerobic sulfate-, metal-oxide-reducing or syntrophic bacteria that gain far less energy during the oxidation of aromatics to CO2 or acetate. Class II BCR occur in the Fe(III)-respiring Geobacter metallireducens) [Anselmann 2019]; metabolism (most monocyclic aromatic compounds including the BTEX (benzene, toluene, ethylbenzene and xylenes) are first converted in channelling enzymatic reaction sequences to the central intermediate benzoyl-coenzyme A (BzCoA), which then serves as substrate for dearomatizing cyclohexa-1,5-diene-1-carboxyl-CoA (1,5-dienoyl-CoA) forming BzCoA reductases (BCRs)) [Anselmann 2019]; physiological function (benzoyl-CoA reductases (BCRs) catalyse a key reaction in the anaerobic degradation pathways of monocyclic aromatic substrates, the dearomatization of benzoyl-CoA (BzCoA) to cyclohexa-1,5-diene-1-carboxyl-CoA (1,5-dienoyl-CoA) at the negative redox potential limit of diffusible enzymatic substrate/product couples. The class II BCR complex composed of BamBCDEGHI subunits is supposed to drive endergonic benzene ring reduction at an active site W-pterin cofactor by flavin-based electron bifurcation) [Anselmann 2019]
Subunits in Desulfosarcina cetonica: the class II BCR complex is composed of the BamBCDEGHI subunits [Anselmann 2019]
Molecular weight in Desulfosarcina cetonica: 950000 Da (soluble Bam[(BC)2DEFGHI]2 complex) [Anselmann 2019]; 956000 Da (amino acid sequence calculation) [Anselmann 2019]
pH optimum in Desulfosarcina cetonica: 6 (assay at) [Anselmann 2019]
Cloning in Desulfosarcina cetonica: identification of multiple copies of putative genes encoding the structural components of a class II BCR in sulfate reducing, Fe(III)-respiring and syntrophic bacteria [Anselmann 2019]
Purification in Desulfosarcina cetonica: native enzyme from Desulfosarcina cetonica cells grown on benzoate and sulfate 17.3fold by anion exchange chromatography and gel filtration [Anselmann 2019]
Names used in Desulfosarcina cetonica: 1,5-dienoyl-CoA:methyl viologen oxidoreductase [Anselmann 2019]; BCR [Anselmann 2019]; class II BCR complex [Anselmann 2019]; class II benzoyl-coenzyme A reductase complex [Anselmann 2019]; DCO [Anselmann 2019]

Protein in Thauera chlorobenzoica 3CB-1: all the Thauera strains and the isolates from the genera Acidovorax, Bradyrhizobium, Paracoccus, Ensifer, and Pseudomonas have bcr-type benzoyl-CoA reductases with amino acid sequence similarities of more than 97% [Song 2005]; studied in [Kuntze 2011]
Natural substrates and products in Thauera chlorobenzoica 3CB-1: benzoyl-CoA + reduced acceptor + ATP + H2O -> cyclohexa-1,5-diene-1-carbonyl-CoA + acceptor + ADP + phosphate (central enzyme in the anaerobic degradation of organic carbon) [Song 2005]; 3-bromobenzoyl-CoA + reduced ferredoxin + 2 ATP + 2 H2O -> 3-bromocyclohexa-1,5-diene-1-carbonyl-CoA + oxidized ferredoxin + 2 ADP + 2 phosphate [Kuntze 2011]; 3-chlorobenzoyl-CoA + reduced ferredoxin + 2 ATP + 2 H2O -> 3-chlorocyclohexa-1,5-diene-1-carbonyl-CoA + oxidized ferredoxin + 2 ADP + 2 phosphate [Kuntze 2011]; 3-fluorobenzoyl-CoA + reduced ferredoxin + 2 ATP + 2 H2O -> 3-fluorocyclohexa-1,5-diene-1-carbonyl-CoA + oxidized ferredoxin + 2 ADP + 2 phosphate [Kuntze 2011]; the enzyme catalyzes ATP-dependent reductive dehalogenation of 3-chloro/3-bromobenzoyl-CoA to benzoyl-CoA, whereas 3-fluorobenzoyl-CoA is converted to a fluorinated cyclic dienoyl-CoA compound. Reductive dechlorination/debromination of 3-Cl-/3-Br-benzoyl-CoA catalyzed by class I BCR yielding benzoyl-CoA, the latter is subsequently dearomatized by the same enzyme. The elimination of HCl/HBr may occur enzymatically or spontaneously [Kuntze 2011]
Substrates and products in Thauera chlorobenzoica 3CB-1: reactions under anaerobic conditions [Kuntze 2011]

Protein in Rhodopseudomonas palustris: badD (O07460), badE (O07461), badF (O07462), badG (O07463) (badD (O07460): subunit of benzoyl-CoA reductase, gene name badD; badE (O07461): subunit of benzoyl-CoA reductase, gene name badE; badF (O07462): subunit of benzoyl-CoA reductase, gene name badF; badG (O07463): subunit of benzoyl-CoA reductase, gene name badG) [Song 2005]; studied in [Peres 2006]
Natural substrates and products in Rhodopseudomonas palustris: benzoyl-CoA + reduced acceptor + ATP + H2O -> cyclohexa-1,5-diene-1-carbonyl-CoA + acceptor + ADP + phosphate (central enzyme in the anaerobic degradation of organic carbon) [Song 2005]; benzoyl-CoA + reduced acceptor + ATP + H2O -> cyclohexa-1,5-diene-1-carbonyl-CoA + acceptor + ADP + phosphate (rate-limiting enzyme of anaerobic benzoate degradation. badM encodes a transcriptional repressor of benzoyl-CoA reductase gene expression. BadM controls gene expression from the benzoyl-CoA reductase promoter in concert with two transcriptional activators) [Peres 2006]
Oxidation stability in Rhodopseudomonas palustris: highly sensitive to oxygen [Peres 2006]
Application in Rhodopseudomonas palustris: analysis (the detection of benzoyl-CoA reductase genes from bacterial pure cultures and environmental samples can be used to determine the genetic capability for anaerobic degradation of aromatic compounds and to monitor the anaerobic degradation of many different aromatic compounds in the environment. Sequence divergence of benzoyl-CoA reductase genes could be used to identify and distinguish among different bacterial populations degrading aromatic compounds in various environments. Microarray or real-time PCR amplification with specific primers for different types of benzoyl-CoA reductase genes could be applicable in environmental studies to determine which types are dominant and activated in particular environmental conditions and to evaluate the population response to variation in environmental factors. The first step in this approach is described) [Song 2005]

Protein in Thauera aromatica K172: studied in [Boll 1997]
Natural substrates and products in Thauera aromatica K172: Benzoyl-CoA + reduced acceptor + ATP -> ? (key enzyme of anaerobic aromatic metabolism) [Boll 1997]
Substrates and products in Thauera aromatica K172: benzoyl-CoA + reduced acceptor + ATP => cyclohexa-1,5-diene-1-carbonyl-CoA + acceptor + ADP + phosphate [Boll 1997]; NH2OH + ATP + H2O -> ? [Boll 1997]

Protein in Pseudomonas sp.: studied in [Koch 1992]
Natural substrates and products in Pseudomonas sp.: Benzoyl-CoA + reduced acceptor + ATP -> ? (induced by benzoyl-CoA) [Koch 1992]
KM in Pseudomonas sp.: 0.05 mM for benzoyl-CoA [Koch 1992]
Specific activity in Pseudomonas sp.: 0.01 µmol/min/mg [Koch 1992]

Protein in Ferroglobus placidus: studied in [Schmid 2015, Sander 2019]
Source tissue in Ferroglobus placidus: culture condition:benzoate-grown cell [Schmid 2015]
Variants in Ferroglobus placidus: coexpression of benzoyl-CoA reductase with benzoyl-CoA ligase and a putative benzoate transporter in Caldicellulosiruptor bescii strain JWCB018, variable effectiveness of the ribosome binding site sequences utilized in this synthetic operon is observed. The engineered strains do not degrade benzoate. Although the heterologously expressed gene encoding benzoyl-CoA ligase yields a protein that is catalytically active in vitro, expression in Caldicellulosiruptor bescii of six benzoate catabolism-related genes combined in a synthetic operon yields mixed results [Sander 2019]
Cloning in Ferroglobus placidus: genes Ferp_1184-Ferp_1187, recombinant expression of codon-optimized genes encoding the enzyme from Ferroglobus placidus in the thermophilic lignocellulolytic host Caldicellulosiruptor bescii strain JWCB018, coexpression with benzoyl-CoA ligase and a putative benzoate transporter (encoded by gene Ferp_1370), quantitative RT-PCR enzyme expression analysis, method evaluation. Peptide evidence is not detected for one of the four subunits of benzoyl-CoA reductase (Ferp_1185), or for the putative benzoate transporter (Ferp_1370) [Sander 2019]

Protein in Acidovorax sp. / Aromatoleum toluclasticum / Aromatoleum toluvorans / Magnetospirillum magnetotacticum: studied in [Song 2005]
Natural substrates and products in Acidovorax sp. / Aromatoleum toluclasticum / Aromatoleum toluvorans / Magnetospirillum magnetotacticum: benzoyl-CoA + reduced acceptor + ATP + H2O -> cyclohexa-1,5-diene-1-carbonyl-CoA + acceptor + ADP + phosphate (central enzyme in the anaerobic degradation of organic carbon) [Song 2005]
Application in Acidovorax sp. / Aromatoleum toluclasticum / Aromatoleum toluvorans / Magnetospirillum magnetotacticum: analysis (the detection of benzoyl-CoA reductase genes from bacterial pure cultures and environmental samples can be used to determine the genetic capability for anaerobic degradation of aromatic compounds and to monitor the anaerobic degradation of many different aromatic compounds in the environment. Sequence divergence of benzoyl-CoA reductase genes could be used to identify and distinguish among different bacterial populations degrading aromatic compounds in various environments. Microarray or real-time PCR amplification with specific primers for different types of benzoyl-CoA reductase genes could be applicable in environmental studies to determine which types are dominant and activated in particular environmental conditions and to evaluate the population response to variation in environmental factors. The first step in this approach is described) [Song 2005]

Protein in Aromatoleum evansii: bzdQ (Q8VUG0), Q8VUG1, bzdO (Q8VUG2), bzdN (Q8VUG3) (bzdQ (Q8VUG0): subunit of benzoyl-CoA reductase, gene name: bzdQ; Q8VUG1: subunit of benzoyl-CoA reductase, gene name: bzdP; bzdO (Q8VUG2): subunit of benzoyl-CoA reductase, gene name: bzdO; bzdN (Q8VUG3): subunit of benzoyl-CoA reductase, gene name: bzdN) [Song 2005]
Natural substrates and products in Aromatoleum evansii: benzoyl-CoA + reduced acceptor + ATP + H2O -> cyclohexa-1,5-diene-1-carbonyl-CoA + acceptor + ADP + phosphate (central enzyme in the anaerobic degradation of organic carbon) [Song 2005]
Application in Aromatoleum evansii: analysis (the detection of benzoyl-CoA reductase genes from bacterial pure cultures and environmental samples can be used to determine the genetic capability for anaerobic degradation of aromatic compounds and to monitor the anaerobic degradation of many different aromatic compounds in the environment. Sequence divergence of benzoyl-CoA reductase genes could be used to identify and distinguish among different bacterial populations degrading aromatic compounds in various environments. Microarray or real-time PCR amplification with specific primers for different types of benzoyl-CoA reductase genes could be applicable in environmental studies to determine which types are dominant and activated in particular environmental conditions and to evaluate the population response to variation in environmental factors. The first step in this approach is described) [Song 2005]

Protein in Aromatoleum tolulyticum: bzdQ (Q4Z8X5) (putative benzoyl-CoA reductase, gene name: bzdQ) [Song 2005]
Natural substrates and products in Aromatoleum tolulyticum: benzoyl-CoA + reduced acceptor + ATP + H2O -> cyclohexa-1,5-diene-1-carbonyl-CoA + acceptor + ADP + phosphate (central enzyme in the anaerobic degradation of organic carbon) [Song 2005]
Application in Aromatoleum tolulyticum: analysis (the detection of benzoyl-CoA reductase genes from bacterial pure cultures and environmental samples can be used to determine the genetic capability for anaerobic degradation of aromatic compounds and to monitor the anaerobic degradation of many different aromatic compounds in the environment. Sequence divergence of benzoyl-CoA reductase genes could be used to identify and distinguish among different bacterial populations degrading aromatic compounds in various environments. Microarray or real-time PCR amplification with specific primers for different types of benzoyl-CoA reductase genes could be applicable in environmental studies to determine which types are dominant and activated in particular environmental conditions and to evaluate the population response to variation in environmental factors. The first step in this approach is described) [Song 2005]

Protein in Thauera selenatis: all the Thauera strains and the isolates from the genera Acidovorax, Bradyrhizobium, Paracoccus, Ensifer, and Pseudomonas have bcr-type benzoyl-CoA reductases with amino acid sequence similarities of more than 97% [Song 2005]
Natural substrates and products in Thauera selenatis: benzoyl-CoA + reduced acceptor + ATP + H2O -> cyclohexa-1,5-diene-1-carbonyl-CoA + acceptor + ADP + phosphate (central enzyme in the anaerobic degradation of organic carbon) [Song 2005]
Application in Thauera selenatis: analysis (the detection of benzoyl-CoA reductase genes from bacterial pure cultures and environmental samples can be used to determine the genetic capability for anaerobic degradation of aromatic compounds and to monitor the anaerobic degradation of many different aromatic compounds in the environment. Sequence divergence of benzoyl-CoA reductase genes could be used to identify and distinguish among different bacterial populations degrading aromatic compounds in various environments. Microarray or real-time PCR amplification with specific primers for different types of benzoyl-CoA reductase genes could be applicable in environmental studies to determine which types are dominant and activated in particular environmental conditions and to evaluate the population response to variation in environmental factors. The first step in this approach is described) [Song 2005]

Protein in Azoarcus sp.: studied in [Carmona 2005]
Natural substrates and products in Azoarcus sp.: benzoyl-CoA + reduced acceptor + ATP + H2O -> cyclohexa-1,5-diene-1-carbonyl-CoA + acceptor + ADP + phosphate (the enzyme is involved in the anaerobic catabolism of benzoate) [Carmona 2005]
Substrates and products in Azoarcus sp.: benzoyl-CoA + reduced acceptor + ATP + H2O -> cyclohexa-1,5-diene-1-carbonyl-CoA + acceptor + ADP + phosphate [Carmona 2005]

Protein in Desulfosarcina cetonica 480 / Desulfosarcina cetonica DSMZ 7267: studied in [Anselmann 2019]
Natural substrates and products in Desulfosarcina cetonica 480 / Desulfosarcina cetonica DSMZ 7267: benzoyl-CoA + reduced ferredoxin + 2 ATP + 2 H2O -> cyclohexa-1,5-diene-1-carbonyl-CoA + oxidized ferredoxin + 2 ADP + 2 phosphate (high activity) [Anselmann 2019]
Substrates and products in Desulfosarcina cetonica 480 / Desulfosarcina cetonica DSMZ 7267: class II BCR from Desulfosarcina cetonica slowly disproportionates two 1,5-dienoyl-CoA to BzCoA and 1-monenoyl-CoA at about 0.1% of the 1,5-dienoyl-CoA:methyl viologen oxidoreductase (DCO) activity rate. Assays for BzCoA reduction are perfomred by flavin-based electron bifurcation [Anselmann 2019]

Protein in Geobacter metallireducens ATCC 53774 / Geobacter metallireducens DSM 7210 / Geobacter metallireducens GS-15: studied in [Culka 2017]
Natural substrates and products in Geobacter metallireducens ATCC 53774 / Geobacter metallireducens DSM 7210 / Geobacter metallireducens GS-15: benzoyl-CoA + reduced ferredoxin + 2 ATP + 2 H2O -> cyclohexa-1,5-diene-1-carbonyl-CoA + oxidized ferredoxin + 2 ADP + 2 phosphate [Culka 2017]
Substrates and products in Geobacter metallireducens ATCC 53774 / Geobacter metallireducens DSM 7210 / Geobacter metallireducens GS-15: benzoyl-CoA + reduced ferredoxin + 2 ATP + 2 H2O -> cyclohexa-1,5-diene-1-carbonyl-CoA + oxidized ferredoxin + 2 ADP + 2 phosphate (substrate binding structure analysis) [Culka 2017]

Protein in Acidovorax sp. 2FB7: studied in [Song 2005]
Natural substrates and products in Acidovorax sp. 2FB7: benzoyl-CoA + reduced acceptor + ATP + H2O -> cyclohexa-1,5-diene-1-carbonyl-CoA + acceptor + ADP + phosphate (central enzyme in the anaerobic degradation of organic carbon) [Song 2005]

Protein in Thauera selenatis 3CB-1: all the Thauera strains and the isolates from the genera Acidovorax, Bradyrhizobium, Paracoccus, Ensifer, and Pseudomonas have bcr-type benzoyl-CoA reductases with amino acid sequence similarities of more than 97% [Song 2005]
Natural substrates and products in Thauera selenatis 3CB-1: benzoyl-CoA + reduced acceptor + ATP + H2O -> cyclohexa-1,5-diene-1-carbonyl-CoA + acceptor + ADP + phosphate (central enzyme in the anaerobic degradation of organic carbon) [Song 2005]

Protein in Ferroglobus placidus AEDII12DO / Ferroglobus placidus DSM 10642: studied in [Sander 2019]

References:
[Boll 1997] Boll, M.; Albracht, S.S.P.; Fuchs, G. Benzoyl-CoA reductase (dearomatizing), a key enzyme of anaerobic aromatic metabolism. A study of adenosinetriphosphatase activity, ATP stoichiometry of the reaction and EPR properties of the enzyme (1997), Eur. J. Biochem., 244, 840-851.
[Koch 1992] Koch, J.; Fuchs, G. Enzymatic reduction of benzoyl-CoA to acyclic compounds a key reaction in anaerobic aromatic metabolism (1992), Eur. J. Biochem., 205, 195-202.
[Song 2005] Song, B.; Ward, B.B.; Appl. Environ. Microbiol. 71, 2036-2045 (2005) Genetic diversity of benzoyl coenzyme a reductase genes detected in denitrifying isolates and estuarine sediment communities
[Peres 2006] Peres, C.M.; Harwood, C. BadM is a transcriptional repressor and one of the three regulators that control benzoyl coenzyme A reductase gene expression in Rhodopseudomonas palustris (2006), J. Bacteriol., 188, 8662-8665.
[Carmona 2005] Carmona, M.; Diaz, E. Iron-reducing bacteria unravel novel strategies for the anaerobic catabolism of aromatic compounds (2005), Mol. Microbiol., 58, 1210-1215.
[Heintz 2009] Heintz, D.; Gallien, S.; Wischgoll, S.; Ullmann, A.K.; Schaeffer, C.; Kretzschmar, A.K.; van Dorsselaer, A.; Boll, M. Differential membrane proteome analysis reveals novel proteins involved in the degradation of aromatic compounds in Geobacter metallireducens (2009), Mol. Cell. Proteomics, 8, 2159-2169.
[Kuntze 2011] Kuntze, K.; Kiefer, P.; Baumann, S.; Seifert, J.; von Bergen, M.; Vorholt, J.; Boll, M. Enzymes involved in the anaerobic degradation of meta-substituted halobenzoates (2011), Mol. Microbiol., 82, 758-769.
[Schmid 2015] Schmid, G.; Rene, S.B.; Boll, M. Enzymes of the benzoyl-coenzyme A degradation pathway in the hyperthermophilic archaeon Ferroglobus placidus (2015), Environ. Microbiol., 17, 3289-3300.
[Sander 2019] Sander, K.; Yeary, M.; Mahan, K.; Whitham, J.; Giannone, R.; Brown, S.; Rodriguez, M.J.; Graham, D.; Hankoua, B. Expression of benzoyl-CoA metabolism genes in the lignocellulolytic host Caldicellulosiruptor bescii (2019), AMB Express, 9, 9 .
[Anselmann 2019] Anselmann, S.; Loeffler, C.; Staerk, H.; Jehmlich, N.; von Bergen, M.; Bruels, T.; Boll, M. The class II benzoyl-coenzyme A reductase complex from the sulfate-reducing Desulfosarcina cetonica (2019), Environ. Microbiol., 21, 4241-4252 .
[Qian 2018] Qian, H.; Liao, R. QM/MM study of tungsten-dependent benzoyl-coenzyme A reductase rationalization of regioselectivity and predication of W vs Mo selectivity (2018), Inorg. Chem., 57, 10667-10678 .
[Culka 2017] Culka, M.; Huwiler, S.G.; Boll, M.; Ullmann, G.M. Breaking benzene aromaticity - computational insights into the mechanism of the tungsten-containing benzoyl-CoA reductase (2017), J. Am. Chem. Soc., 139, 14488-14500 .